IGFBP5 (insulin-like growth factor binding protein 5)
Signalling relations curated in SPIKE. Organism: Homo sapiens.

Interacts with: IGF2 (IP) [PMID 16189514]; SERPINE1 (IP) [PMID 16713569]; SPP1 (IP) [PMID 16713569]; BAG6 (IP) [PMID 16169070, 16713569]; PNO1 (Y2H) [PMID 16169070]; FHL2 (IP) [PMID 16713569]